RocR regulon
Bacillus cereus ATCC 14579, RegPrecise 3

Biological process: Arginine degradation; Ornithine degradation
Effector: Ornithine; L-citrulline
Regulator family: Fis
Regulator locus tag: BC0473
Regulog: RocR - Bacillales
Regulator type: Transcription factor
Regulation mode: activator
Size: 1 genes in 1 operons
Method: comparative genomics reconstruction; positions are relative to the first gene's start codon

Regulated operons:
- rocR. Site: AGCAAAAA-(1)-TTTTTGCG at -87 (score 8.2). Genes: rocR (BC0473): Transcriptional activator of arginine utilization, Fis family.
